Pathway: N(7)-methylguanine-tRNA biosynthesis
Organism: Acetivibrio thermocellus (strain ATCC 27405 / DSM 1237 / JCM 9322 / NBRC 103400 / NCIMB 10682 / NRRL B-4536 / VPI 7372) (Clostridium thermocellum)

Class: tRNA modification

Member: tRNA (guanine-N(7)-)-methyltransferase, gene trmB (Cthe_0102), UniProt A3DBL4, EC 2.1.1.33
  guanosine(46) in tRNA + S-adenosyl-L-methionine = N(7)-methylguanosine(46) in tRNA + S-adenosyl-L-homocysteine [RHEA:42708]
  Evidence for the pathway: by sequence model
